4-nitrocatechol (Homo sapiens): relations recorded in Comparative Toxicogenomics Database

4-nitrocatechol is produced from 4-nitrophenol.